Eukaryotic transcription initiation
Organism: Canis familiaris. WikiPathways WP1182.
This pathway was inferred from Homo sapiens pathway WP405(r41116)] with a 100% conversion rate.
Classified as: transcription pathway

In eukaryotes, RNA polymerase, and therefore the initiation of transcription, requires the presence of a core promoter sequence in the DNA. RNA polymerase is able to bind to core promoters in the presence of various specific transcription factors. The most common type of core promoter in eukaryotes is a short DNA sequence known as a TATA box. The TATA box, as a core promoter, is the binding site for a transcription factor known as TATA binding protein (TBP), which is itself a subunit of another transcription factor, called Transcription Factor II D (TFIID). After TFIID binds to the TATA box via the TBP, five more transcription factors and RNA polymerase combine around the TATA box in a series of stages to form a preinitiation complex. One transcription factor, DNA helicase, has helicase activity and so is involved in the separating of opposing strands of double-stranded DNA to provide access to a single-stranded DNA template. However, only a low, or basal, rate of transcription is driven by the preinitiation complex alone. Other proteins known as activators and repressors, along with any associated coactivators or corepressors, are responsible for modulating transcription rate.

Source: Wikipedia)

Steps of the pathway:
- cell growth -> RNA polymerase I; RNA polymerase II; RNA polymerase III; (large ribosomal RNAs); (mRNA, snRNPs); (small stable RNAs) (POLR2A, POLR3B, LOC100688583 (POLR2K), POLR3K, POLR2B, POLR2E, POLR2C, POLR3H, POLR1E, POLR2G, LOC100856298 (POLR1B), LOC100856457 (POLR3D), POLR2I, LOC100686835 (POLR2J), POLR1A, POLR3E, POLR2H, POLR1D, POLR2F) (dashed line)
- Group object -> Group object
- TATA is linked to 3
- TATA is linked to 5
- 3 is linked to 3
- 3 is linked to 5
- 5 is linked to 5
- 5 is linked to 3

Also drawn, without a connecting line: TFIID (ILK, TAF12, TAF13, TAF5, TAF6, TAF9 (LOC480815), TAF7); TFIIA (GTF2A2); TFIIE (GTF2E1, LOC100855770 (GTF2E2)); TFIIB (GTF2B); TFIIH (CDK7, GTF2H2 (LOC478089), ERCC3, LOC100856712 (GTF2H4), GTF2H3, ERCC2, GTF2H1, CCNH, MNAT1); TFIIF (GTF2F2); TBP

Gene products (41): POLR2A, POLR3B, CDK7, GTF2A2, ILK, GTF2F2, GTF2B, POLR2K, POLR3K, TAF12, LOC478089, TBP, POLR2B, POLR2E, POLR2C, ERCC3, POLR3H, GTF2H4, TAF13, POLR1E, GTF2H3, TAF5, POLR2G, POLR1B, POLR3D, ERCC2, POLR2I, GTF2H1, POLR2J, TAF6, POLR1A, GTF2E1, CCNH, POLR3E, POLR2H, POLR1D, LOC480815, MNAT1, GTF2E2, POLR2F, TAF7

Diagram labels: Transcription Initiation Factors (TIFs); TATA Box binding protein; TFIIA; TFIIE; TFIIH; Gene Regulatory Proteins; (recognize surface DNA geometry); Steps 1) TBP binds TATA box; Steps 2) Association of TIFs and RNA polymerase; Steps 3) DNA melting by association with TFIIH; Steps 4) Transcription elongation by NTPs; Steps 5) RNA elongation with CDT phosphorylation
References:
- Lemon B et al. (2000) Orchestrated response: a symphony of transcription factors for gene control. Genes Dev. PMID 11040209
- Lee TI et al. (1998) Regulation of gene expression by TBP-associated proteins. Genes Dev. PMID 9585500